Organism: Pyrococcus abyssi (strain GE5 / Orsay)

Member: Digeranylgeranylglyceryl phosphate synthase, gene PYRAB00300, UniProt Q9V2P5, EC 2.5.1.42
  sn-3-O-(geranylgeranyl)glycerol 1-phosphate + (2E,6E,10E)-geranylgeranyl diphosphate = 2,3-bis-O-(geranylgeranyl)-sn-glycerol 1-phosphate + diphosphate [RHEA:18109]
  Cofactors: Mg(2+)
  Location: Cell membrane; Multi-pass membrane protein
  Function: Prenyltransferase that catalyzes the transfer of the geranylgeranyl moiety of geranylgeranyl diphosphate (GGPP) to the C2 hydroxyl of (S)-3-O-geranylgeranylglyceryl phosphate (GGGP). This reaction is the second ether-bond-formation step in the biosynthesis of archaeal membrane lipids.
  Evidence for the pathway: by sequence model
Member: Digeranylgeranylglycerophospholipid reductase, gene PYRAB01640, UniProt Q9V2B0, EC 1.3.-.-
  a 2,3-bis-O-(geranylgeranyl)-sn-glycerol 1-phospholipid + 8 AH2 => a 2,3-bis-O-phytanyl-sn-glycerol 1-phospholipid + 8 A [RHEA:64376]
  2,3-bis-O-(geranylgeranyl)-sn-glycerol 1-phosphate + 8 AH2 => 2,3-bis-O-(phytanyl)-sn-glycerol 1-phosphate + 8 A [RHEA:64368]
  CDP-2,3-bis-O-(geranylgeranyl)-sn-glycerol + 8 AH2 => CDP-2,3-bis-O-(phytanyl)-sn-glycerol + 8 A [RHEA:84207]
  archaetidylserine + 8 AH2 => 2,3-bis-O-phytanyl-sn-glycero-3-phospho-L-serine + 8 A [RHEA:84215]
  Cofactors: FAD
  Function: Is involved in the reduction of 2,3-digeranylgeranylglycerophospholipids (unsaturated archaeols) into 2,3-diphytanylglycerophospholipids (saturated archaeols) in the biosynthesis of archaeal membrane lipids. Catalyzes the formation of archaetidic acid (2,3-di-O-phytanyl-sn-glyceryl phosphate) from 2,3-di-O-geranylgeranylglyceryl phosphate (DGGGP) via the hydrogenation of each double bond of the isoprenoid chains. Is also probably able to reduce double bonds of geranyl groups in CDP-2,3-bis-O-(geranylgeranyl)-sn-glycerol and archaetidylserine, thus acting at various stages in the biosynthesis of archaeal membrane lipids.
  Evidence for the pathway: by sequence model
Member: Geranylgeranylglyceryl phosphate synthase, gene PYRAB11090, UniProt Q9UZN7, EC 2.5.1.41
  sn-glycerol 1-phosphate + (2E,6E,10E)-geranylgeranyl diphosphate = sn-3-O-(geranylgeranyl)glycerol 1-phosphate + diphosphate [RHEA:23404]
  Cofactors: Mg(2+)
  Location: Cytoplasm
  Evidence for the pathway: by sequence model
Member: CDP-archaeol synthase, gene carS (PYRAB16220), UniProt Q9UY86, EC 2.7.7.67
  2,3-bis-O-(geranylgeranyl)-sn-glycerol 1-phosphate + CTP + H(+) = CDP-2,3-bis-O-(geranylgeranyl)-sn-glycerol + diphosphate [RHEA:25690]
  Cofactors: Mg(2+)
  Location: Cell membrane; Multi-pass membrane protein
  Function: Catalyzes the formation of CDP-2,3-bis-(O-geranylgeranyl)-sn-glycerol (CDP-archaeol) from 2,3-bis-(O-geranylgeranyl)-sn-glycerol 1-phosphate (DGGGP) and CTP. This reaction is the third ether-bond-formation step in the biosynthesis of archaeal membrane lipids.
  Evidence for the pathway: by sequence model
Member: Glycerol-1-phosphate dehydrogenase [NAD(P)+], gene egsA (PYRAB06890), UniProt Q9V0V0, EC 1.1.1.261
  sn-glycerol 1-phosphate + NAD(+) = dihydroxyacetone phosphate + NADH + H(+) [RHEA:21412]
  sn-glycerol 1-phosphate + NADP(+) = dihydroxyacetone phosphate + NADPH + H(+) [RHEA:21416]
  Cofactors: Zn(2+)
  Location: Cytoplasm
  Function: Catalyzes the NAD(P)H-dependent reduction of dihydroxyacetonephosphate (DHAP or glycerone phosphate) to glycerol 1-phosphate (G1P). The G1P thus generated is used as the glycerophosphate backbone of phospholipids in the cellular membranes of Archaea.
  Evidence for the pathway: by sequence model

Pathway: glycerophospholipid metabolism (membrane lipid metabolism) in Pyrococcus abyssi (strain GE5 / Orsay).
